S-(4-hydroxy-3-methylbutan-2-yl)-L-cysteine (cpd33649) in ModelSEED biochemistry

formula C8H17NO3S, charge 0, mass 207.287; SMILES CC(CO)C(C)SC[C@H]([NH3+])C(=O)[O-]; InChIKey LAIIJHAXDJYLBE-AHXFUIDQSA-N

MetaCyc CPD-21119; ChEBI 156146

Formed in:
- H2O + S-(4-hydroxy-3-methylbutan-2-yl)-L-cysteinylglycine <=> Glycine + S-(4-hydroxy-3-methylbutan-2-yl)-L-cysteine (rxn45574)
Consumed in:
- H2O + S-(4-hydroxy-3-methylbutan-2-yl)-L-cysteine <=> NH3 + Pyruvate + 2-methyl-3-sulfanylbutan-1-ol (rxn45033)
- S-(4-hydroxy-3-methylbutan-2-yl)-L-cysteine <=> Dehydroalanine + 2-methyl-3-sulfanylbutan-1-ol (rxn46721)